# Uliledlimab (USAN/INN)
KEGG drug D12401

[Properties]
Formula: C6430H9908N1704O2022S42
Exact mass: 144691.3129
Mol weight: 144780.48
Type: Peptide Monoclonal antibody
Sequence: (Heavy chain) EVQLQESGPG LVKPSETLSL TCAVSGYSIT SGYYWNWIRQ PPGKKLEWMG YINYGGSNGY NPSLKSRITI SRDTSKNQFS LKLSSVTAAD TAVYYCARDY DAYYEALDDW GQGTTVTVSS ASTKGPSVFP LAPSSKSTSG GTAALGCLVK DYFPEPVTVS WNSGALTSGV HTFPAVLQSS GLYSLSSVVT VPSSSLGTQT YICNVNHKPS NTKVDKKVEP KSCDKTHTCP PCPAPELLGG PSVFLFPPKP KDTLMISRTP EVTCVVVDVS HEDPEVKFNW YVDGVEVHNA KTKPREEQYA STYRVVSVLT VLHQDWLNGK EYKCKVSNKA LPAPIEKTIS KAKGQPREPQ VYTLPPSREE MTKNQVSLTC LVKGFYPSDI AVEWESNGQP ENNYKTTPPV LDSDGSFFLY SKLTVDKSRW QQGNVFSCSV MHEALHNHYT QKSLSLSPGK (Light chain) EIVLSQSPAT LSLSPGERAT LSCRASSRVN YMHWYQQKPG QSPRPWISAT SNLASGVPAR FSGSGSGTSY TLTISSLEPE DFAVYYCQQW SSNPPTFGGG TKVEIKRTVA APSVFIFPPS DEQLKSGTAS VVCLLNNFYP REAKVQWKVD NALQSGNSQE SVTEQDSKDS TYSLSSTLTL SKADYEKHKV YACEVTHQGL SSPVTKSFNR GEC (Disulfide bridge: H22-H96, H147-H203, H223-L213, H229-H'229, H232-H'232, H264-H324, H370-H428, H'22-H'96, H'147-H'203, H'223-L'213, H'264-H'324, H'370-H'428, L23-L87, L133-L193, L'23-L'87, L'133-L'193)

[Efficacy]
Antineoplastic, Immunomodulator, Anti-CD73 antibody

[Targets]
NT5E (CD73)

[Pathways of the targets]
Purine metabolism (hsa00230)
Pyrimidine metabolism (hsa00240)
Nicotinate and nicotinamide metabolism (hsa00760)

[Classification]
Target-based classification of drugs > Enzymes > Hydrolases (EC3) > Phosphatases > NT5E (CD73)

[Cross-references]
CAS: 2378407-27-1
PubChem: 497620814
